Semg1 (MGI:MGI:1858275)
GO-CAM causal activity model. Organism: Mus musculus.

Annotated activities:
- Semg1 acts causally upstream of or within fertilization [direct assay: PMID 17123940]
- Semg1 acts causally upstream of or within sperm capacitation (occurs in sperm) [direct assay: PMID 17123940]
Other statements:
- Semg1 (located in acrosomal vesicle (part of sperm)) [direct assay: PMID 17123940]